A compound

[Properties]
* Formula: C48H76N7O19P3S
* Exact mass: 1179.4130
* Mol weight: 1180.14

[Reactions]
* 3-Oxocholest-4,24-dien-26-oyl-CoA + H2O <=> this compound (R13465)
* this compound + NAD+ <=> 3,24-Dioxocholest-4-en-26-oyl-CoA + NADH + H+ (R13466, EC 1.1.1.-)

[Pathways]
* Steroid degradation (map00984)
* Microbial metabolism in diverse environments (map01120)

This compound is 24-Hydroxy-3-oxocholest-4-en-26-oyl-CoA.
KEGG compound C23012

[Cross-references]
* PubChem: 507530371
